EC 3.1.1.75: poly(3-hydroxybutyrate) depolymerase (BRENDA) (part 3 of 6)
Reaction: [(R)-3-hydroxybutanoate]n + H2O = [(R)-3-hydroxybutanoate]n-x + [(R)-3-hydroxybutanoate]x

Protein in Aspergillus fumigatus: studied in [Scherer.T.M.; Fuller 1999, Jung 2018]; a thermotolerant fungal soil isolate [Bhatt 2010]
Natural substrates and products in Aspergillus fumigatus: poly[(R)-3-hydroxybutanoate]n + H2O -> poly[(R)-3-hydroxybutanoate]n-x + poly[(R)-3-hydroxybutanoate]x [Scherer.T.M.; Fuller 1999]; poly(3-hydroxybutyrate) + H2O -> ? [Bhatt 2010]
Substrates and products in Aspergillus fumigatus: no substrates: polycaprolactone, or polylactide [Jung 2018]; poly(3-hydroxybutanoate) + H2O -> ? [Jung 2018]; poly(butylene succinate) + H2O -> ? [Jung 2018]; poly(ethylene succinate) + H2O -> ? [Jung 2018]
Metals and ions in Aspergillus fumigatus: Ca2+ (1.5fold activation at 5 mM) [Bhatt 2010]; Mg2+ (1.5fold activation at 5 mM) [Bhatt 2010]
Inhibitors (-) in Aspergillus fumigatus: 3-hydroxybutyrate (cyclic trimers, reversible inhibition) [Scherer.T.M.; Fuller 1999]; dithiothreitol (inactivation of the purified enzyme) [Bhatt 2010]; Fe2+ (88% inhibition at 5 mM) [Bhatt 2010]; Hg2+ (complete inhibition at 5 mM) [Bhatt 2010]; N-bromosuccinimide (inactivation of the purified enzyme) [Bhatt 2010]; Triton X-100 [Bhatt 2010]; Tween 20 [Bhatt 2010]; Tween 80 [Bhatt 2010]
Specific activity in Aspergillus fumigatus: 4.5512 mg PHB/min, purified enzyme [Bhatt 2010]
Localisation in Aspergillus fumigatus: extracellular [Scherer.T.M.; Fuller 1999, Bhatt 2010, Jung 2018]
Source tissue in Aspergillus fumigatus: cell culture [Scherer.T.M.; Fuller 1999]; maximum PHB depolymerase production is obtained at the end of 48 h with initial medium pH 7.0 and 45°C in Bushnell Haas Minerals medium containing PHB as sole source of carbon [Bhatt 2010]
Post-translational modification in Aspergillus fumigatus: no glycoprotein [Bhatt 2010]
Subunits in Aspergillus fumigatus: x * 63744, SDS-PAGE [Bhatt 2010]; x * 57000, SDS-PAGE, x * 40640, calculated from sequence [Jung 2018]
Molecular weight in Aspergillus fumigatus: 63744 Da (x * 63744, SDS-PAGE) [Bhatt 2010]
pH optimum in Aspergillus fumigatus: 8 [Scherer.T.M.; Fuller 1999]; 9 [Bhatt 2010]; 6.4 [Jung 2018]
pH range in Aspergillus fumigatus: 3-10 (activity range) [Bhatt 2010]
Temperature optimum in Aspergillus fumigatus: 70 °C [Scherer.T.M.; Fuller 1999]; 45 °C [Bhatt 2010]; 55 °C [Jung 2018]
Temperature range in Aspergillus fumigatus: 37-70 °C (activity range) [Bhatt 2010]
pI in Aspergillus fumigatus: 4.2 (isoelectric focusing) [Bhatt 2010]
Thermal stability in Aspergillus fumigatus: 55 °C (the purified enzyme retains 56.01% of maximal activity up to 55°C) [Bhatt 2010]
Cloning in Aspergillus fumigatus: expression in Escherichia coli [Jung 2018]
Purification in Aspergillus fumigatus: native extracellular enzyme 20.62fold by acetone precipitation and gel filtration [Bhatt 2010]
Names used in Aspergillus fumigatus: PHB depolymerase [Bhatt 2010]; AFUA_4G03560 [Jung 2018]

Protein in Alcaligenes faecalis: studied in [Kasuya 1999, Kita 1995, Kita 1997]
Natural substrates and products in Alcaligenes faecalis: poly[(R)-3-hydroxybutanoate]n + H2O -> poly[(R)-3-hydroxybutanoate]n-x + poly[(R)-3-hydroxybutanoate]x [Kasuya 1999]; poly[(R)-3-hydroxybutanoate]n + H2O -> poly[(R)-3-hydroxybutanoate]n-x + poly[(R)-3-hydroxybutanoate]x (product: main products: dimer and trimer) [Kita 1995]; poly[(R)-3-hydroxybutanoate]n + H2O -> poly[(R)-3-hydroxybutanoate]n-x + poly[(R)-3-hydroxybutanoate]x (consists of two domains of poly(3-hydroxybutyrate)-specific and poly(3-hydroxyvalerate)-specific binding) [Kita 1997]
Substrates and products in Alcaligenes faecalis: poly(3-hydroxypropionate)n + H2O -> poly(3-hydroxypropionate)n-x + poly(3-propionate) [Kasuya 1999]; poly(4-hydroxybutyrate)n + H2O -> poly(4-hydroxybutyrate)n-x + poly(4-hydroxybutyrate) [Kasuya 1999]; poly(ethylene adipate)n + H2O -> poly(ethylene adipate)n-x + poly(ethylene adipate) [Kasuya 1999]; poly(ethylene succinate)n + H2O -> poly(ethylene succinate)n-x + poly(ethylene succinate) [Kasuya 1999]; poly(3-hydroxybutyrate-co-[12%]3-hydroxyvalerate)n + H2O -> poly(3-hydroxybutyrate-co-[12%]3-hydroxyvalerate)n-x + poly(3-hydroxybutyrate-co-[12%]3-hydroxyvalerate)n [Kita 1995]; poly(3-hydroxybutyrate-co-[9%]3-hydroxyvalerate)n + H2O -> poly(3-hydroxybutyrate-co-[9%]3-hydroxyvalerate)n-x + poly(3-hydroxybutyrate-co-[9%]3-hydroxyvalerate)n [Kita 1995]; poly(3-hydroxybutyric acid) + H2O -> ? [Kita 1995]; poly(3-hydroxyvalerate)n + H2O -> poly(3-hydroxyvalerate)n-x + poly(3-hydroxyvalerate) [Kita 1997]
Metals and ions in Alcaligenes faecalis: CaCl2 (stimulation due to CaCl2 in seawater) [Kita 1995]; KCl (200 mM required for maximal stimulation) [Kita 1995]; MgCl2 (stimulation due to MgCl2 in seawater) [Kita 1995]; Na2SO4 (200 mM required for maximal stimulation) [Kita 1995]; NaCl (stimulation due to NaCl in seawater) [Kita 1995]; SrCl2 (10 mM required for maximal stimulation) [Kita 1995]
Activators (+) in Alcaligenes faecalis: seawater (highest activity by use of 30-100% seawater) [Kita 1995]
Inhibitors (-) in Alcaligenes faecalis: Ba(CH3COO)2 (complete inhibition at 10 mM) [Kita 1995]; PMSF (complete inactivation at 1 mM) [Kita 1995]
KM in Alcaligenes faecalis: for poly(3-hydroxybutanoate)n (0.27mg/ml, in 200 mM NaCl) [Kita 1995]; for poly(3-hydroxybutanoate)n (values in mg/ml) [Kita 1995]
Specific activity in Alcaligenes faecalis: 30 mg poly[(R)-3-hydroxybutanoate] /min * mg protein [Kita 1995]
Localisation in Alcaligenes faecalis: extracellular [Kita 1995, Kita 1997]
Source tissue in Alcaligenes faecalis: cell culture [Kita 1995]
Variants in Alcaligenes faecalis: construction of GST-catalytic domain fusionproteins, strong adsorption to polyester granules of poly(3-hydroxybutyrate), poly(3-hydroxypropionate) and poly(2-hydroxypropionate) [Kasuya 1999]
Subunits in Alcaligenes faecalis: monomer (1 * 95500, SDS-PAGE) [Kita 1995]
Molecular weight in Alcaligenes faecalis: 95500 Da (native PAGE, SDS-PAGE) [Kita 1995]
pH optimum in Alcaligenes faecalis: 9 [Kita 1995]
Temperature optimum in Alcaligenes faecalis: 55 °C [Kita 1995]
Cloning in Alcaligenes faecalis: expression in Escherichia coli [Kasuya 1999]
Purification in Alcaligenes faecalis: recombinant protein [Kasuya 1999, Kita 1997]; to homogeneity, 3step chromatography [Kita 1995]

Protein in Priestia megaterium: phaZ (A0A8W8) (N-18-25-9) [Takaku 2006]; phaZ1 (C7A621) [Chen 2009]
Natural substrates and products in Priestia megaterium: poly[(R)-3-hydroxybutanoate]n + H2O -> poly[(R)-3-hydroxybutanoate]n-x + poly[(R)-3-hydroxybutanoate]x (the addition of PHB to the medium leads to a sixfold increase in PhaZBm mRNA, while the presence of glucose represses phaZBm expression) [Takaku 2006]
Substrates and products in Priestia megaterium: p-nitrophenyl acetate + H2O -> p-nitrophenol + acetate [Takaku 2006]; p-nitrophenyl butyrate + H2O -> p-nitrophenol + butyrate [Takaku 2006]; poly(3-hydroxybutyrate) + H2O -> ? (intracellular native poly(3-hydroxybutyrate) granules in vitro are rapidly degraded without the need for protease treatment. Almost all the final hydrolytic products produced from the in vitro degradation of nPHB granules by PhaZ1 are 3-hydroxybutyric acid monomers. PhaZ1 is also able to hydrolyze denatured semicrystalline poly(3-hydroxybutyrate), with the generation of 3-hydroxybutyric acid monomers) [Chen 2009]
Metals and ions in Priestia megaterium: Ca2+ (depolymerase activity drastically increases in the presence of 1-100mM Ca2+) [Takaku 2006]; K+ (up to 100 mM, stimulation of depolymerase activity) [Takaku 2006]; Mg2+ (up to 10 mM, stimulation of depolymerase activity) [Takaku 2006]; Na+ (up to 100 mM, stimulation of depolymerase activity) [Takaku 2006]
Inhibitors (-) in Priestia megaterium: dithiothreitol (70% inhibition at 1 mM and 90% inhibition at 10 mM) [Takaku 2006]; KCl (100 mM, 75% inhibition) [Takaku 2006]; Phenylmethylsulfonylfluoride (10% inhibition at 1 mM and 70% inhibition at 10 mM) [Takaku 2006]; SDS (almost complete inhibition at 0.1%) [Takaku 2006]; Triton X-100 (almost complete inhibition at 0.1%) [Takaku 2006]; Tween 20 (amlnost complete inhibition at 0.1%) [Takaku 2006]
Function in Priestia megaterium: malfunction (disruption of the phaZ1 gene significantly affects intracellular poly(3-hydroxybutyrate) mobilization during the poly(3-hydroxybutyrate)-degrading stage in Bacillus megaterium, as demonstrated by transmission electron microscopy and the measurement of the poly(3-hydroxybutyrate) content) [Chen 2009]
Localisation in Priestia megaterium: extracellular [Takaku 2006]
Molecular weight in Priestia megaterium: 35740 Da (calculated from cDNA) [Chen 2009]; 38000 Da (His-tagged fusion protein, SDS-PAGE) [Chen 2009]
pH optimum in Priestia megaterium: 9 [Takaku 2006]; 8 (assay at) [Chen 2009]
pH range in Priestia megaterium: 8-10 (pH 8.0: 70% of maximal activity, pH 10.0: about 85% of maximal activity) [Takaku 2006]
Temperature optimum in Priestia megaterium: 65 °C [Takaku 2006]; 37 °C (assay at) [Chen 2009]
Temperature range in Priestia megaterium: 50-75 °C (50°C: about 50% of maximal activity, 75°C: about 50% of maximal activity) [Takaku 2006]
Cloning in Priestia megaterium: expression in Escherichia coli [Takaku 2006]; expressed as a His-tagged fusion protein in Escherichia coli [Chen 2009]
Purification in Priestia megaterium: expression in Escherichia coli [Takaku 2006]; using Ni-NTA chromatography [Chen 2009]
Names used in Priestia megaterium: PhaZBm [Takaku 2006]; PhaZ1 [Chen 2009]; poly(3-hydroxybutyrate) depolymerase [Chen 2009]

Protein in Pseudomonas mendocina: studied in [Mao 2013]
Substrates and products in Pseudomonas mendocina: the enzyme is also active on poly(epsilon-caprolactone), cf. EC 3.1.1.76, but not on poly(butylene succinate) and poly(lactic acid) [Mao 2013]; poly(3-hydroxybutyrate) + H2O -> ? [Mao 2013]; poly(3-hydroxybutyrate-co-3-hydroxyvalerate) + H2O -> ? [Mao 2013]; poly(3-hydroxybutyrate-co-4-hydroxybutyrate) + H2O -> ? [Mao 2013]; poly(lactic acid) + H2O -> ? [Mao 2013]
Metals and ions in Pseudomonas mendocina: K+ (slight activation) [Mao 2013]; no or poor effects by Na+, K+, Zn2+, Mg2+, Ca2+, and Co2+ [Mao 2013]; no or poor effects by Zn2+, Mg2+, Ca2+, and Co2+ [Mao 2013]; Na+ (slight activation) [Mao 2013]
Inhibitors (-) in Pseudomonas mendocina: 2-mercaptoethanol [Mao 2013]; EDTA [Mao 2013]; Fe2+ [Mao 2013]; H2O2 [Mao 2013]; Mn2+ [Mao 2013]; no or poor inhibition by EDTA, Triton X-10, Tween-20, and urea; no or poor inhibition by Triton X-10, Tween-20, and urea [Mao 2013]
Localisation in Pseudomonas mendocina: extracellular [Mao 2013]
Subunits in Pseudomonas mendocina: x * 33800, SDS-PAGE [Mao 2013]; x * 59400, SDS-PAGE [Mao 2013]
Molecular weight in Pseudomonas mendocina: 33800 Da (x * 33800, SDS-PAGE) [Mao 2013]; 59400 Da (x * 59400, SDS-PAGE) [Mao 2013]
pH optimum in Pseudomonas mendocina: 8 [Mao 2013]; 8.5 [Mao 2013]
pH range in Pseudomonas mendocina: 6-11 (activity range) [Mao 2013]
Temperature optimum in Pseudomonas mendocina: 50 °C [Mao 2013]
Temperature range in Pseudomonas mendocina: 20-75 °C (activity range) [Mao 2013]; 20-85 °C (activity range) [Mao 2013]
Purification in Pseudomonas mendocina: extracellular native enzyme from culture supernatant 2.6fold [Mao 2013]; extracellular native enzyme from culture supernatant 5.6fold [Mao 2013]
Names used in Pseudomonas mendocina: PHAase I [Mao 2013]; PHAase II [Mao 2013]; polyhydroxyalkanoate depolymerase [Mao 2013]

Protein in Talaromyces funiculosus: studied in [Brucato 1991, Hisano 2006, Numata 2007]
Natural substrates and products in Talaromyces funiculosus: poly[(R)-3-hydroxybutanoate]n + H2O -> poly[(R)-3-hydroxybutanoate]n-x + poly[(R)-3-hydroxybutanoate]x [Brucato 1991, Hisano 2006]
Substrates and products in Talaromyces funiculosus: poly(3-hydroxybutyric acid) + H2O -> ? [Brucato 1991]; the enzymes is adsorbed onto the surface of poly[(R)-3-hydroxybutyric acid] single crystals [Numata 2007]
Inhibitors (-) in Talaromyces funiculosus: 1,2-epoxy-3-(p-nitrophenoxy)propane (complete inactivation at 100 mM, slow inactivation process) [Brucato 1991]; diazo-DL-norleucine methyl ester (complete inhibition at 25 mM, pseudo-first-order kinetic) [Brucato 1991]; diisopropyl fluorophosphate (complete inhibition at 500 nM) [Brucato 1991]; dithiothreitol (complete inhibition at 5 mM, reversible by H2O2) [Brucato 1991]; Hg2+ (90% inhibition at 6 mM, completely reversible by 2-mercaptoethanol) [Brucato 1991]; Triton X-100 (competitive inhibition, Ki: 0.014%) [Brucato 1991]; Tween 80 (competitive inhibition, Ki: 0.56%) [Brucato 1991]
KM in Talaromyces funiculosus: for poly(3-hydroxybutanoate)n (0.17 mg/ml) [Brucato 1991]
Specific activity in Talaromyces funiculosus: 1 unit defined as the amount of protein required to decrease the value of A650 by 1.0 per minute [Brucato 1991]; 51.2 U/mg [Brucato 1991]
Localisation in Talaromyces funiculosus: extracellular [Brucato 1991, Hisano 2006]
Source tissue in Talaromyces funiculosus: cell culture [Brucato 1991]; culture medium [Hisano 2006]
Post-translational modification in Talaromyces funiculosus: glycoprotein (12% carbohydrate content by weight) [Brucato 1991]
Variants in Talaromyces funiculosus: S39A (inactive mutant, pdb accession code 2D81) [Hisano 2006]
Subunits in Talaromyces funiculosus: monomer (1 * 37000, SDS-PAGE) [Brucato 1991]
Molecular weight in Talaromyces funiculosus: 37000 Da (gel filtration) [Brucato 1991]
pH optimum in Talaromyces funiculosus: 6 [Brucato 1991]
pH stability in Talaromyces funiculosus: 1 (inactivation below) [Brucato 1991]; 10 (inactivation above) [Brucato 1991]
Thermal stability in Talaromyces funiculosus: 40 °C (stable below for 15 min) [Brucato 1991]; 50 °C (completely inactive above) [Brucato 1991]
Stability in Talaromyces funiculosus: freezing and thawing diminishes activity [Brucato 1991]
Storage in Talaromyces funiculosus: 4°C, 10 mM sodium acetate, pH 6.0, 4 weeks [Brucato 1991]
Crystal structure in Talaromyces funiculosus: pdb accession code 2D80 [Hisano 2006]
Purification in Talaromyces funiculosus: to homogeneity, single chromatography step [Brucato 1991]
Names used in Talaromyces funiculosus: polyhydroxybutyrate depolymerase [Hisano 2006]

Protein in Rhodospirillum rubrum: studied in [Handrick 2004]
Natural substrates and products in Rhodospirillum rubrum: poly[(R)-3-hydroxybutanoate]n + H2O -> poly[(R)-3-hydroxybutanoate]n-x + poly[(R)-3-hydroxybutanoate]x [Handrick 2004]
Substrates and products in Rhodospirillum rubrum: poly[(R)-3-hydroxybutanoate]n + H2O -> poly[(R)-3-hydroxybutanoate]n-x + poly[(R)-3-hydroxybutanoate]x (highly specific for oligomers or polymers of 3-hydroxybutyrate in the (R) configuration) [Handrick 2004]
Metals and ions in Rhodospirillum rubrum: CaCl2 (increase of activity to 130% at 1 mM, but decrease to 75% at 5 mM and to 40% at 10 mM) [Handrick 2004]; MgCl2 (increase of activity to 140% at 1 mM, but decrease to 75% at 5 mM and to 35% at 10 mM) [Handrick 2004]
Activators (+) in Rhodospirillum rubrum: ApdA (without only reduced hydrolysis varying between 5 to 20% of the rate with activation) [Handrick 2004]; Trypsin (without only reduced hydrolysis varying between 5 to 20% of the rate with activation) [Handrick 2004]
Inhibitors (-) in Rhodospirillum rubrum: 2-mercaptoethanol (strong inhibition at 4 mM) [Handrick 2004]; diisopropylfluorophosphate (almost complete inhibition at 1 mM) [Handrick 2004]; dithiothreitol (strong inhibition at 4 mM) [Handrick 2004]; EDTA (79% activity at 1 mM, 20% activity at 20 mM) [Handrick 2004]; SDS (almost complete inhibition at 0.1%) [Handrick 2004]; Triton X-100 (almost complete inhibition at 0.1%) [Handrick 2004]; Tween 20 (almost complete inhibition at 0.1%) [Handrick 2004]; Tween 80 (almost complete inhibition at 0.1%) [Handrick 2004]
Ki in Rhodospirillum rubrum: 0.1 mM for (25R)-3beta-hydroxycholest-5-en-27-oate (diisopropylfluorophosphate) [Handrick 2004]
Specific activity in Rhodospirillum rubrum: 74 µmol/min/mg (74000 U/mg, 1 U is defined as the release of 1 nmol p-nitrophenol from p-nitrophenyl phosphate per minute) [Handrick 2004]
Localisation in Rhodospirillum rubrum: periplasm [Handrick 2004]
Source tissue in Rhodospirillum rubrum: cell culture [Handrick 2004]
Subunits in Rhodospirillum rubrum: monomer (1 * 35247, SDS-PAGE) [Handrick 2004]
Molecular weight in Rhodospirillum rubrum: 35247 Da (1 * 35247, SDS-PAGE) [Handrick 2004]; 35250 Da (MALDI-TOF) [Handrick 2004]
pH optimum in Rhodospirillum rubrum: 9 [Handrick 2004]
Temperature optimum in Rhodospirillum rubrum: 50 °C [Handrick 2004]
pI in Rhodospirillum rubrum: 9.5 (isoelectric focusing) [Handrick 2004]
Thermal stability in Rhodospirillum rubrum: 50 °C (above rapid loss of activity, at room temperature 50% of activity after 12 h) [Handrick 2004]
Purification in Rhodospirillum rubrum: to homogeneity, two chromatograpphy steps [Handrick 2004]
Names used in Rhodospirillum rubrum: PhaZ1 [Handrick 2004]; PHB depolymerase [Handrick 2004]; poly(3-hydroxybutyrate) depolymerase [Handrick 2004]

Protein in Thermus thermophilus HB8: studied in [Papaneophytou 2009]
Substrates and products in Thermus thermophilus HB8: 4-nitrophenyl butyrate + H2O -> 4-nitrophenol + butyrate [Papaneophytou 2009]; purified enzyme is able to hydrolyze 4-nitrophenyl butyrate but not other artificial p-nitrophenyl fatty acid esters, such as p-nitrophenyl octanoate, p-nitrophenyl laurate, indicating preference of this enzyme for C4 substrates [Papaneophytou 2009]; polyhydroxybutyrate + H2O -> 3-hydroxybutyrate + ? [Papaneophytou 2009]
Metals and ions in Thermus thermophilus HB8: CaCl2 (1 mM: 150%, 2 mM: 206%, 5 mM: 145%, 10 mM: 90% activity) [Papaneophytou 2009]; KCl (1 mM: 140%, 2 mM: 150%, 5 mM: 100%, 10 mM: 80% activity) [Papaneophytou 2009]; MgCl2 (1 mM: 120%, 2 mM: 90%, 5 mM: 55%, 10 mM: 30% activity) [Papaneophytou 2009]
Activators (+) in Thermus thermophilus HB8: acetone (10% (v/v): 102% activity compared to no addition) [Papaneophytou 2009]; ethanol (10% (v/v): 100% activity compared to no addition) [Papaneophytou 2009]; methanol (10% (v/v): 137% activity compared to no addition) [Papaneophytou 2009]
Inhibitors (-) in Thermus thermophilus HB8: 2-mercaptoethanol (1% (v/v): 20% activity, compared to no addition) [Papaneophytou 2009]; EDTA (0.1 mM: 51%, 1 mM: 24%, 10 mM: 17% activity, compared to no addition) [Papaneophytou 2009]; NaCl (1 mM: 100%, 2 mM: 90%, 5 mM: 60%, 10 mM: 45% activity, compared to no addition) [Papaneophytou 2009]; NaN3 (1 mM: 86%, 10 mM: 84% activity, compared to no addition) [Papaneophytou 2009]; PMSF (1 mM: 24%, 10 mM: 10% activity, compared to no addition) [Papaneophytou 2009]; Triton X-100 (0.1% (v/v): 115%, 1% (v/v): 70%, 10% (v/v): 56% activity, compared to no addition) [Papaneophytou 2009]; Tween 20 (0.1% (v/v): 100%, 1% (v/v): 64%, 10% (v/v): 25% activity, compared to no addition) [Papaneophytou 2009]; Tween 80 (0.1% (v/v): 80%, 1% (v/v): 65%, 10% (v/v): 42% activity, compared to no addition) [Papaneophytou 2009]
KM in Thermus thermophilus HB8: apparent Km value of the purified enzyme for polyhydroxybutyrate is 53 microg/ml [Papaneophytou 2009]
Specific activity in Thermus thermophilus HB8: 56.3 µmol/min/mg (purification step: affinity binding to polyhydroxybutyrate) [Papaneophytou 2009]
Localisation in Thermus thermophilus HB8: extracellular [Papaneophytou 2009]
Molecular weight in Thermus thermophilus HB8: 42000 Da [Papaneophytou 2009]
pH optimum in Thermus thermophilus HB8: 8 [Papaneophytou 2009]
Temperature optimum in Thermus thermophilus HB8: 70 °C (optimum temperature of the polyhydroxybutyrate depolymerase enzymic reaction, using polyhydroxybutyrate as substrate, is 70°C) [Papaneophytou 2009]
Thermal stability in Thermus thermophilus HB8: stable at high temperatures [Papaneophytou 2009]
Purification in Thermus thermophilus HB8: affinity chromatography [Papaneophytou 2009]
Application in Thermus thermophilus HB8: industry (extracellular polyhydroxybutyrate depolymerase is an excellent thermostable candidate biocatalyst for environmental, industrial, and medical applications) [Papaneophytou 2009]; medicine (extracellular polyhydroxybutyrate depolymerase is an excellent thermostable candidate biocatalyst for environmental, industrial, and medical applications) [Papaneophytou 2009]
Names used in Thermus thermophilus HB8: PHB depolymerase [Papaneophytou 2009]; polyhydroxybutyrate depolymerase [Papaneophytou 2009]

Protein in Delftia acidovorans: studied in [Kasuya 1999, Kasuya 1997]
Natural substrates and products in Delftia acidovorans: poly[(R)-3-hydroxybutanoate]n + H2O -> poly[(R)-3-hydroxybutanoate]n-x + poly[(R)-3-hydroxybutanoate]x [Kasuya 1999]; poly[(R)-3-hydroxybutanoate]n + H2O -> poly[(R)-3-hydroxybutanoate]n-x + poly[(R)-3-hydroxybutanoate]x (product: main products: dimer and monomer) [Kasuya 1997]
Substrates and products in Delftia acidovorans: poly(3-hydroxypropionate)n + H2O -> poly(3-hydroxypropionate)n-x + poly(3-propionate) [Kasuya 1999]; poly(4-hydroxybutyrate)n + H2O -> poly(4-hydroxybutyrate)n-x + poly(4-hydroxybutyrate) [Kasuya 1999]; poly(ethylene adipate)n + H2O -> poly(ethylene adipate)n-x + poly(ethylene adipate) [Kasuya 1999]; poly(ethylene succinate)n + H2O -> poly(ethylene succinate)n-x + poly(ethylene succinate) [Kasuya 1999]; poly(3-hydroxybutyrate-co-3-hydroxyvalerate)n + H2O -> poly(3-hydroxybutyrate-co-3-hydroxyvalerate)n-x + poly(3-hydroxybutyrate-co-3-hydroxyvalerate) (3-hydroxyvalerate composition can vary from 7-65 mol%) [Kasuya 1997]; poly(3-hydroxybutyrate-co-3-hydroxyvalerate)n + H2O -> poly(3-hydroxybutyrate-co-3-hydroxyvalerate)n-x + poly(3-hydroxybutyrate-co-3-hydroxyvalerate) (BIOPOL) [Kasuya 1997]
Inhibitors (-) in Delftia acidovorans: diisopropyl fluorophosphate (90% inhibition at 10 mM) [Kasuya 1997]; dithiothreitol (83% inhibition at 10 mM) [Kasuya 1997]; PMSF (49% inhibition at 10 mM) [Kasuya 1997]; Tween 20 (nearly complete inhibition at 0.1%, v/v) [Kasuya 1997]
Specific activity in Delftia acidovorans: 1 unit defined as the amount of protein required to decrease the value of A650 by 1.0 per minute [Kasuya 1997]; 8U/mg [Kasuya 1997]
Localisation in Delftia acidovorans: extracellular [Kasuya 1997]
Source tissue in Delftia acidovorans: cell culture [Kasuya 1997]
Variants in Delftia acidovorans: construction of GST-catalytic domain fusionproteins, strong adsorption to polyester granules of poly(3-hydroxybutyrate), poly(3-hydroxypropionate) and poly(2-hydroxypropionate) [Kasuya 1999]; GST-catalytic domain fusion protein, high binding capacity on single crystals of poly(3-hydroxybutyrate) [Kasuya 1997]
pH optimum in Delftia acidovorans: 9 [Kasuya 1997]
pH stability in Delftia acidovorans: 6-10 (stable within) [Kasuya 1997]
Thermal stability in Delftia acidovorans: 40 °C (sharp decrease of activity above) [Kasuya 1997]
Cloning in Delftia acidovorans: expression in Escherichia coli [Kasuya 1999]
Purification in Delftia acidovorans: recombinant protein [Kasuya 1999]; 2step chromatography [Kasuya 1997]

Protein in Streptomyces exfoliatus: studied in [Klingbeil 1996]; gene phaZSex [Garcia-Hidalgo 2012]
Natural substrates and products in Streptomyces exfoliatus: poly[(R)-3-hydroxybutanoate]n + H2O -> poly[(R)-3-hydroxybutanoate]n-x + poly[(R)-3-hydroxybutanoate]x (product: 3-hydroxybutyrate as sole product detected) [Klingbeil 1996]; poly(3-hydroxybutyrate) + H2O -> ? [Garcia-Hidalgo 2012]
Substrates and products in Streptomyces exfoliatus: poly[(R)-3-hydroxybutanoate]n + H2O -> poly[(R)-3-hydroxybutanoate]n-x + poly[(R)-3-hydroxybutanoate]x (product: 3-hydroxybutyrate as only product detected) [Klingbeil 1996]; 4-nitrophenyl acetate + H2O -> 4-nitrophenol + acetate [Garcia-Hidalgo 2012]; 4-nitrophenyl butyrate + H2O -> 4-nitrophenol + butyrate [Garcia-Hidalgo 2012]; 4-nitrophenyl valerate + H2O -> 4-nitrophenol + valerate [Garcia-Hidalgo 2012]; poly(3-hydroxybutyrate-co-3-hydroxyvalerate) + H2O -> ? (with 5 or 12 mol% 3-hydroxyvalerate content) [Garcia-Hidalgo 2012]
Metals and ions in Streptomyces exfoliatus: Ca2+ (activates) [Garcia-Hidalgo 2012]; Mg2+ (activates) [Garcia-Hidalgo 2012]
Inhibitors (-) in Streptomyces exfoliatus: EDTA [Garcia-Hidalgo 2012]; Mn2+ [Garcia-Hidalgo 2012]; NaCl (complete inhibition at 3 M) [Garcia-Hidalgo 2012]
Localisation in Streptomyces exfoliatus: extracellular [Garcia-Hidalgo 2012]
Source tissue in Streptomyces exfoliatus: cell culture [Klingbeil 1996]
pH optimum in Streptomyces exfoliatus: 8 (assay at) [Garcia-Hidalgo 2012]
Temperature optimum in Streptomyces exfoliatus: 40 °C (assay at) [Garcia-Hidalgo 2012]
Thermal stability in Streptomyces exfoliatus: unfolding is observed at 55.8°C in a first stage [Garcia-Hidalgo 2012]; 40 °C (the purified enzyme is highly stable at 40°C) [Garcia-Hidalgo 2012]; 70 °C (the purified enzyme is completely inactivated after 90 min) [Garcia-Hidalgo 2012]
Cloning in Streptomyces exfoliatus: expression in Escherichia coli [Klingbeil 1996]; gene phaZSex, expression in Rhodococcus sp. strain T104 as an extracellular active enzyme, subcloning in Escherichia coli strain DH5alpha, expression in Escherichia coli strain BL21 (DE3) [Garcia-Hidalgo 2012]
Purification in Streptomyces exfoliatus: recombinant enzyme from Rhodococcus sp. strain T104 cell culture medium to homogeneity [Garcia-Hidalgo 2012]
Names used in Streptomyces exfoliatus: PHB depolymerase [Garcia-Hidalgo 2012]

Protein in Acidovorax sp.: studied in [Kobayashi 1999, Sugiyama 2004]
Natural substrates and products in Acidovorax sp.: poly[(R)-3-hydroxybutanoate]n + H2O -> poly[(R)-3-hydroxybutanoate]n-x + poly[(R)-3-hydroxybutanoate]x [Kobayashi 1999, Sugiyama 2004]
Substrates and products in Acidovorax sp.: poly(propiolactone)n + H2O -> poly(propiolactone)n-x + poly(propiolactone)n [Kobayashi 1999]; cyclic [(R)-3-hydroxybutanoate]3 + H2O -> ? [Sugiyama 2004]; cyclic [(R)-3-hydroxybutanoate]5 + H2O -> ? [Sugiyama 2004]; poly[(R)-3-hydroxybutanoate]n + H2O -> poly[(R)-3-hydroxybutanoate]n-x + poly[(R)-3-hydroxybutanoate]x (linear 3-hydroxybutyrate dimer, trimer, tetramer, pentamer, cyclic 3-hydroxybutyrate trimer, pentamer, hexamer) [Sugiyama 2004]; [(R)-3-hydroxybutanoate]3 + H2O -> ? [Sugiyama 2004]; [(R)-3-hydroxybutanoate]4 + H2O -> ? [Sugiyama 2004]; [(R)-3-hydroxybutanoate]5 + H2O -> ? [Sugiyama 2004]; [(R)-3-hydroxybutanoate]6 + H2O -> ? [Sugiyama 2004]
Inhibitors (-) in Acidovorax sp.: diisopropyl fluorophosphate [Kobayashi 1999]; dithiothreitol [Kobayashi 1999]; Triton X-100 [Kobayashi 1999]
KM in Acidovorax sp.: 0.34 mM for cyclic [(R)-3-hydroxybutanoate]5 (cyclic 3-hydroxybutyrate oligomer) [Sugiyama 2004]; 0.36 mM for [(R)-3-hydroxybutanoate]6 (cyclic 3-hydroxybutyrate oligomer) [Sugiyama 2004]; 0.56 mM for [(R)-3-hydroxybutanoate]5 (linear 3-hydroxybutyrateoligomer) [Sugiyama 2004]; 0.67 mM for [(R)-3-hydroxybutanoate]4 (linear 3-hydroxybutyrate oligomer) [Sugiyama 2004]; 0.84 mM for cyclic [(R)-3-hydroxybutanoate]3 (cyclic 3-hydroxybutyrate oligomer) [Sugiyama 2004]; 4.1 mM for [(R)-3-hydroxybutanoate]3 (linear 3-hydroxybutyrate oligomer) [Sugiyama 2004]
Localisation in Acidovorax sp.: extracellular [Sugiyama 2004]
Source tissue in Acidovorax sp.: cell culture [Kobayashi 1999]
Names used in Acidovorax sp.: PHBDP [Sugiyama 2004]; poly(3-hydroxybutyrate) depolymerase [Sugiyama 2004]

References:
[Kasuya 1999] Kasuya, K.; Ohura, T.; Masuda, K.; Doi, Y. Substrate and binding specificities of bacterial polyhydroxybutyrate depolymerases (1999), Int. J. Biol. Macromol., 24, 329-336.
[Kasuya 1997] Kasuya, K.; Inoue, Y.; Tanaka, T.; Akehata, T.; Iwata, T.; Fukui, T.; Doi, Y. Biochemical and molecular characterization of the polyhydroxybutyrate depolymerase of Comamonas acidovorans YM1609, isolated from freshwater (1997), Appl. Environ. Microbiol., 63, 4844-4852.
[Kita 1995] Kita, K.; Ishimaru, K.; Teraoka, M.; Yanase, H.; Kato, N. Properties of poly(3-hydroxybutyrate) depolymerase from a marine bacterium, Alcaligenes faecalis AE122 (1995), Appl. Environ. Microbiol., 61, 1727-1730.
[Brucato 1991] Brucato, C.L.; Wong, S.S. Extracellular poly(3-hydroxybutyrate) depolymerase from Penicillium funiculosum: General characteristics and active site studies (1991), Arch. Biochem. Biophys., 290, 497-502.
[Kita 1997] Kita, K.; Mashiba, S.; Nagita, M.; Ishimaru, K.; Okamoto, K.; Yanase, H.; Kato, N. Cloning of poly(3-hydroxybutyrate) depolymerase from a marine bacterium, Alcaligenes faecalis AE122, and characterization of its gene product (1997), Biochim. Biophys. Acta, 1352, 113-122.
[Klingbeil 1996] Klingbeil, B.; Kroppenstedt, R.M.; Jendrossek, D. Taxonomic identification of Streptomyces exfoliatus K10 and characterization of its poly(3-hydroxybutyrate) depolymerase gene (1996), FEMS Microbiol. Lett., 142, 215-221.
[Scherer.T.M.; Fuller 1999] Scherer.T.M.; Fuller, R.C.; Lenz, R.W.; Goodwin, S. Production, purification and activity of an extracellular depolymerase from Aspergillus fumigatus (1999), J. Environ. Polym. Degrad., 7, 117-125.
[Kobayashi 1999] Kobayashi, T.; Sugiyama, A.; Kawase, Y.; Saito, T.; Mergaert, J.; Swings, J. Biochemical and genetic characterization of an extracellular poly(3-hydroxybutyrate) depolymerase from Acidovorax sp. strain TP4 (1999), J. Environ. Polym. Degrad., 7, 9-18.
[Sugiyama 2004] Sugiyama, A.; Kobayashi, T.; Shiraki, M.; Saito, T. Roles of poly(3-hydroxybutyrate) depolymerase and 3HB-oligomer hydrolase in bacterial PHB metabolism (2004), Curr. Microbiol., 48, 424-427.
[Handrick 2004] Handrick, R.; Reinhardt, S.; Kimmig, P.; Jendrossek, D. The "intracellular" poly(3-hydroxybutyrate) (PHB) depolymerase of Rhodospirillum rubrum is a periplasm-located protein with specificity for native PHB and with structural similarity to extracellular PHB depolymerases (2004), J. Bacteriol., 186, 7243-7253.
[Hisano 2006] Hisano, T.; Kasuya, K.I.; Tezuka, Y.; Ishii, N.; Kobayashi, T.; Shiraki, M.; Oroudjev, E.; Hansma, H.; Iwata, T.; Doi, Y.; Saito, T.; Miki, K. The crystal structure of polyhydroxybutyrate depolymerase from Penicillium funiculosum provides insights into the recognition and degradation of biopolyesters (2006), J. Mol. Biol., 356, 993-1004.
[Numata 2007] Numata, K.; Yamashita, K.; Fujita, M.; Tsuge, T.; Kasuya, K.; Iwata, T.; Doi, Y.; Abe, H. Adsorption and hydrolysis reactions of poly(hydroxybutyric acid) depolymerases secreted from Ralstonia pickettii T1 and Penicillium funiculosum onto poly[(R)-3-hydroxybutyric acid] (2007), Biomacromolecules, 8, 2276-2281.
[Takaku 2006] Takaku, H.; Kimoto, A.; Kodaira, S.; Nashimoto, M.; Takagi, M. Isolation of a Gram-positive poly(3-hydroxybutyrate) (PHB)-degrading bacterium from compost, and cloning and characterization of a gene encoding PHB depolymerase of Bacillus megaterium N-18-25-9 (2006), FEMS Microbiol. Lett., 264, 152-159.
[Papaneophytou 2009] Papaneophytou, C.P.; Pantazaki, A.A.; Kyriakidis, D.A. An extracellular polyhydroxybutyrate depolymerase in Thermus thermophilus HB8 (2009), Appl. Microbiol. Biotechnol., 83, 659-668.
[Chen 2009] Chen, H.J.; Pan, S.C.; Shaw, G.C. Identification and characterization of a novel intracellular poly(3-hydroxybutyrate) depolymerase from Bacillus megaterium (2009), Appl. Environ. Microbiol., 75, 5290-5299.
[Garcia-Hidalgo 2012] Garcia-Hidalgo, J.; Hormigo, D.; Prieto, M.A.; Arroyo, M.; de la Mata, I. Extracellular production of Streptomyces exfoliatus poly(3-hydroxybutyrate) depolymerase in Rhodococcus sp. T104: determination of optimal biocatalyst conditions (2012), Appl. Microbiol. Biotechnol., 93, 1975-1988.
[Bhatt 2010] Bhatt, R.; Patel, K.; Trivedi, U. Purification and properties of extracellular poly(3-hydroxybutyrate) depolymerase produced by Aspergillus fumigatus 202 (2010), J. Polym. Environ., 18, 141-147.
[Mao 2013] Mao, H.; Jiang, H.; Su, T.; Wang, Z. Purification and characterization of two extracellular polyhydroxyalkanoate depolymerases from Pseudomonas mendocina (2013), Biotechnol. Lett., 35, 1919-1924.
[Jung 2018] Jung, H.; Yang, M.; Su, R. Purification, characterization, and gene cloning of an Aspergillus fumigatus polyhydroxybutyrate depolymerase used for degradation of polyhydroxybutyrate, polyethylene succinate, and polybutylene succinate (2018), Polym. Degrad. Stab., 154, 186-194 .